A biochemical reaction

Equation:
4 ATP + 2 Phosphorylase b <=> 4 ADP + Phosphorylase a

Compounds:
  ATP (C00002, C10H16N5O13P3)
  ADP (C00008, C10H15N5O10P2)
  Phosphorylase a (C02307)
  Phosphorylase b (C02308)

Substrate-product pairs:
  ATP / ADP (RC00002)

Name of this reaction: ATP:phosphorylase-b phosphotransferase
KEGG reaction R00076
Also called: ATP:[glycogen phosphorylase] phosphotransferase

Enzymes:
  phosphorylase kinase (EC 2.7.11.19)
